Complex: F-actin capping protein complex
Organism: Schizosaccharomyces pombe 972h-
Complex Portal accession: CPX-26386

Caps the barbed end of the actin filament thereby blocking the exchange of subunits at these ends. The complex is an essential component for the reconstitution of movement powered by actin polymerization and is important for actin assembly and cell motility.

Gene Ontology: actin filament binding (GO:0051015); actin cytoskeleton (GO:0015629); F-actin capping protein complex (GO:0008290); barbed-end actin filament capping (GO:0051016)

Components:
acp1 (F-actin-capping protein subunit alpha, UniProt Q10434)
acp2 (F-actin-capping protein subunit beta, UniProt Q9HGP5)

Evidence: physical interaction evidence used in manual assertion (ECO:0000353); intact:EBI-63255290
References: PMID 15743909, PMID 16866873